MNXR143071: Starch exchange

Reaction: beta-limit dextrin (MNXM1103451) [side 1] = beta-limit dextrin (MNXM1103451) [side 2]
Mass and charge balanced. Transport between compartments.
Compounds:
- beta-limit dextrin (MNXM1103451; chebi:28560), C12H20O10*2, charge 0, SMILES [*]O[C@H]1O[C@H](CO)[C@@H](O[C@H]2O[C@H](CO)[C@@H]([*])[C@H](O)[C@H]2O)[C@H](O)[C@H]1O

The same reaction in each source database:
- BiGG EX_starch_e (Starch exchange): Starch C12H20O10 [model boundary] = Starch C12H20O10 [extracellular]
